MNXR165149: lipid IVA palmitoyltransferase

Reaction: lipid A-core oligosaccharide (E. coli K-12 core type) + a 1-palmitoyl-2-acyl-phosphatidylserine = a 2-acyl-sn-glycero-3-phospho-L-serine + a hepta-acylated core oligosaccharide lipid A (E. coli K-12 type)
Not balanced or not checked.
EC numbers: 2.3.1.251 (lipid IVA palmitoyltransferase)

The same reaction in each source database:
- MetaCyc RXN-20913: a 1-palmitoyl-2-acyl-phosphatidylserine + lipid A-core oligosaccharide (E. coli K-12 core type) => a hepta-acylated core oligosaccharide lipid A (E. coli K-12 type) + a 1-lysophosphatidylserine
